Drugs for alcohol dependence
KEGG drug group DG01716

Class:
* Other
* DG01718  Drugs for addictive disorder

Members:
* Acamprosate
* D07058  Acamprosate (INN)
* D02780  Acamprosate calcium (JAN/USAN)  <JP/US>
* Naltrexone
* D05113  Naltrexone (USAN/INN)  <US>
* D02095  Naltrexone hydrochloride (USP)  <US>
* Nalmefene
* D05111  Nalmefene (USAN/INN)
* D02104  Nalmefene hydrochloride
* D10812  Nalmefene hydrochloride hydrate (JAN)  <JP>
* Ondelopran
* D10143  Ondelopran (USAN/INN)
* D10144  Ondelopran hydrochloride (USAN)
* D00123  Cyanamide (JP17)  <JP>
* D00131  Disulfiram (JP17/USP/INN)  <JP/US>
* D03288  Calcium carbimide (INN)
